One subsystem of Curated model of A. baumannii AYE (BioModels MODEL2406250007), a genome-scale metabolic model of Acinetobacter baumannii AYE: 1 reaction and 24 genes.

reaction | equation | compartment | EC | gene rule | PMID
OCTEDECACID | ATP + 9 Coenzyme A + 8 Flavin adenine dinucleotide oxidized + 8 Nicotinamide adenine dinucleotide + Octadecenoic acid => 9 Acetyl-CoA + AMP + 8 Flavin adenine dinucleotide reduced + 8 Nicotinamide adenine dinucleotide - reduced + Diphosphate | cytosol | - | ((ABAYE_RS13165 or ABAYE_RS18250) and ABAYE_RS06170 and (ABAYE_RS02695 or ABAYE_RS06455 or ABAYE_RS13170) and (ABAYE_RS07455 or ABAYE_RS12385 or ABAYE_RS17245) and (ABAYE_RS02955 or ABAYE_RS05085 or ABAYE_RS10550 or ABAYE_RS11580 or ABAYE_RS11650 or ABAYE_RS11685 or ABAYE_RS11945 or ABAYE_RS11950 or ABAYE_RS13155 or ABAYE_RS14225 or ABAYE_RS15890 or ABAYE_RS17245 or ABAYE_RS18685 or ABAYE_RS18690) and ABAYE_RS15425 and ABAYE_RS17250) or (ABAYE_RS15425 and (ABAYE_RS12385 or ABAYE_RS07455 or ABAYE_RS17245) and ABAYE_RS06170 and (ABAYE_RS13165 or ABAYE_RS18250) and (ABAYE_RS06455 or ABAYE_RS02695 or ABAYE_RS13170) and (ABAYE_RS18685 or ABAYE_RS15890 or ABAYE_RS13155 or ABAYE_RS11945 or ABAYE_RS11650 or ABAYE_RS10550 or ABAYE_RS02955 or ABAYE_RS05085 or ABAYE_RS11580 or ABAYE_RS11685 or ABAYE_RS11950 or ABAYE_RS14225 or ABAYE_RS17245 or ABAYE_RS18690) and ABAYE_RS17250) | -

Genes: ABAYE_RS13165, ABAYE_RS18250, ABAYE_RS06170, ABAYE_RS02695, ABAYE_RS06455, ABAYE_RS13170, ABAYE_RS07455, ABAYE_RS12385, ABAYE_RS17245, ABAYE_RS02955, ABAYE_RS05085, ABAYE_RS10550, ABAYE_RS11580, ABAYE_RS11650, ABAYE_RS11685, ABAYE_RS11945, ABAYE_RS11950, ABAYE_RS13155, ABAYE_RS14225, ABAYE_RS15890, ABAYE_RS18685, ABAYE_RS18690, ABAYE_RS15425, ABAYE_RS17250

Subsystem: Fatty acid metabolism        (octadecenoic acid; c18:1)